OptFlux repository model iLB1027: Calvin-Benson cycle
Organism: an organism that the file does not name
3 reactions and 6 genes.
The model file names no subsystems; reactions are grouped by the subsystem or pathway that their identifiers have in BiGG, VMH, KEGG or MetaCyc, so a group may be only a fragment of its pathway.

1. beta-D-Fructose 1,6-bisphosphate 1-phosphohydrolase, chloroplast, EC 3.1.3.11
   H2O + D-Fructose 1,6-bisphosphate → D-Fructose 6-phosphate + Phosphate  (chloroplast)
   Genes: G_300804 or G_311663

2. Transketolase 2
   D-Fructose 6-phosphate + D-Glyceraldehyde 3-phosphate ⇌ D-Xylulose 5-phosphate + D-Erythrose 4-phosphate  (chloroplast)
   Genes: G_303642

3. Fructose-bisphosphate aldolase, chloroplast, EC 4.1.2.13
   D-Fructose 1,6-bisphosphate ⇌ D-Glyceraldehyde 3-phosphate + Dihydroxyacetone phosphate  (chloroplast)
   Genes: (G_307078 or G_304098) or G_309570